Reaction: 1-(11Z)-octadecenoyl,2-(9Z)-octadecenoyl-sn-glycerol 3-phosphate (MNXM145677) + ACP (MNXM740696) = Cis-octadec-9-enoyl-[acyl-carrier protein] ((9Z)-n-C18:1) (MNXM146128) + 1-octadec-11-enoyl-sn-glycerol 3-phosphate (MNXM732146)
Not balanced or not checked.

The same reaction in each source database:
- ModelSEED: 1-octadec-11-enoyl-sn-glycerol 3-phosphate + cis-octadec-9-enoyl-[acyl-carrier protein] ((9Z)-n-C18:1) = ACP + 1-(11Z)-octadecenoyl,2-(9Z)-octadecenoyl-sn-glycerol 3-phosphate

Names: 1-octadec-11-enoyl-sn-glycerol 3-phosphate O-acyltransferase ((9Z)-C18:1) (ACP substrate); R_AGPAT18111Z1819Zh

Source identifiers: ModelSEED rxn34851
MetaNetX MNXR180735
